CDX2 (Homo sapiens): relations recorded in Comparative Toxicogenomics Database
Gene-to-gene relations here were derived automatically, often by joining two papers through a shared chemical. They need not mean that one gene acts on the other.

CDX2 controls expression of IL12A [PMID 27783115]; KRT20 [PMID 18845559]; RETNLB [PMID 18845559]; SLC26A3 [PMID 18845559]; SLC9A2 [PMID 18845559].
CDX2 has its expression controlled by IL6.
CDX2 is affected by 2,3,7,8-tetrachlorodibenzodioxine [PMID 20106945, 20558275, 21632981, 27783115]; 2-palmitoylglycerol [PMID 37199045]; 4,4'-sulfonyldiphenol [PMID 31601247]; 5-aza-2'-deoxycytidine [PMID 16990345, 18845559]; 5-fluorouracil [PMID 24737281]; Arsenic Trioxide [PMID 30748021]; CGP 52608 [PMID 28238834]; Octicizer [PMID 35503735, 37027338]; acid [PMID 16990345]; amosite asbestos [PMID 29626692]; benzo[a]pyrene [PMID 27901495]; benzo[e]pyrene [PMID 30157460]; chenodeoxycholic acid [PMID 20818264]; crocidolite asbestos [PMID 29626692]; hydrogen peroxide [PMID 20044591]; indole-3-methanol [PMID 27783115]; lipopolysaccharide [PMID 27783115]; methapyrilene [PMID 30157460]; methyl methanesulfonate [PMID 16990345]; poly(I:C) [PMID 27783115]; trichostatin A [PMID 16990345]; valproic acid [PMID 29154799].
CDX2 is in a complex with RORA.